A) The role of notch signaling pathway in the aging of MSCs
Preventing MSC aging and enhancing immunomodulation: Novel strategies for cell-based therapies. Faranak Elmi, et al. Regen Ther. 2025 Jun;29(NA). PMC12124620, F4

A) The role of notch signaling pathway in the aging of MSCs. JAG1: Jagged1; Hes1: hairy and enhancer of split-1; CCND1: cell proliferation marker cyclinD1; NICD: Notch intracellular domain. B) The mechanism by which melatonin inhibits ERs. MT1/MT2: Melatonin receptor type 1/2; ERAD: Endoplasmic reticulum-associated degradation; SASP: Senescence-associated secretory phenotype; ERS: Endoplasmic reticulum stress. C) Representation of SGJ inhibiting the disorders of lysosomal acidification through v-ATPase in senescent BMSCs. v-ATPase: Vacuolar H + -ATPase; SGJ: 3-butyl-1-chloro imidazo [1, 5-a] pyridine-7-carboxylic acid; Bafilomycin-A1: Baf-A1

Possible Homo sapiens genes, matched automatically to the figure's text: JAG1, HES1, CCND1
